Osbpl3: innate immunity interactions
Curated in InnateDB. Organism: Mus musculus.

Osbpl3 interacts with Irf8 (physical association; Osbpl3 dna). chromatin immunoprecipitation array, macrophage, ascites, PMID 21731497